Viridiplantae: enzymatic reactions outside pathways, EC 6.3

Source: PlantCyc

Reactions:
- (indol-3-yl)acetate + L-proline + ATP => H+ + (indol-3-yl)acetyl-L-proline + AMP + pyrophosphate (EC 6.3; RXN-10434)
   enzyme: indole-3-acetyl-proline synthetase [Arabidopsis thaliana], encoded by AT4G27260; evidence: PMID 15659623. Note: By conjugating amino acids to the potent phytohormone, indole-3-acetic acid (IAA), this enzyme helps to reduce the level of free auxin available in cells. GH3.5 can use a wide variety of amino acids as substrates and it can also act on indole-3-butyric acid in vitro, but the exact reactions catalyzed by this enzyme in vivo remain unknown.
   enzyme: indole-3-acetyl-proline synthetase [Arabidopsis thaliana], encoded by AT4G37390; evidence: PMID 15659623. Note: By conjugating amino acids to the potent phytohormone, indole-3-acetic acid (IAA), this enzyme helps to reduce the level of free auxin available in cells. GH3.2 can use a wide variety of amino acids as substrates and it can also act on indole-3-butyric acid in vitro, but the exact reactions catalyzed by this enzyme in vivo remain unknown.
- (indol-3-yl)acetate + glycine + ATP => H+ + (indol-3-yl)acetyl-glycine + AMP + pyrophosphate (EC 6.3; RXN-10429)
   enzyme: indole-3-acetyl-glycine synthetase [Arabidopsis thaliana], encoded by AT1G28130; evidence: PMID 15659623. Note: By conjugating amino acids to the potent phytohormone, indole-3-acetic acid (IAA), this enzyme helps to reduce the level of free auxin available in cells. GH3.17 can use a wide variety of amino acids as substrates in vitro, but the exact reactions catalyzed by this enzyme in vivo remain unknown.
   enzyme: indole-3-acetyl-glycine synthetase [Arabidopsis thaliana], encoded by AT2G23170, AT4G37390; evidence: PMID 15659623. Note: By conjugating amino acids to the potent phytohormone, indole-3-acetic acid (IAA), this enzyme helps to reduce the level of free auxin available in cells. GH3.2 can use a wide variety of amino acids as substrates and it can also act on indole-3-butyric acid in vitro, but the exact reactions catalyzed by this enzyme in vivo remain unknown.
   enzyme: indole-3-acetyl-glycine synthetase [Arabidopsis thaliana], encoded by AT4G27260; evidence: PMID 15659623. Note: By conjugating amino acids to the potent phytohormone, indole-3-acetic acid (IAA), this enzyme helps to reduce the level of free auxin available in cells. GH3.5 can use a wide variety of amino acids as substrates and it can also act on indole-3-butyric acid in vitro, but the exact reactions catalyzed by this enzyme in vivo remain unknown.
   enzyme: indole-3-acetyl-glycine synthetase [Arabidopsis thaliana], encoded by AT5G54510; evidence: PMID 15659623. Note: By conjugating amino acids to the potent phytohormone, indole-3-acetic acid (IAA), this enzyme helps to reduce the level of free auxin available in cells. GH3.6 can use a wide variety of amino acids as substrates and it can also act on indole-3-butyric acid in vitro, but the exact reactions catalyzed by this enzyme in vivo remain unknown.
   enzyme: indole-3-acetyl-glycine synthetase [Arabidopsis thaliana], encoded by AT1G59500; evidence: PMID 15659623. Note: By conjugating amino acids to the potent phytohormone, indole-3-acetic acid (IAA), this enzyme helps to reduce the level of free auxin available in cells. GH3.4 can use a wide variety of amino acids as substrates and it can also act on indole-3-butyric acid in vitro, but the exact reactions catalyzed by this enzyme in vivo remain unknown.
- (indol-3-yl)acetate + L-tyrosine + ATP => H+ + (indol-3-yl)acetyl-L-tyrosine + AMP + pyrophosphate (EC 6.3; RXN-10432)
   enzyme: indole-3-acetyl-tyrosine synthetase [Arabidopsis thaliana], encoded by AT1G28130; evidence: PMID 15659623. Note: By conjugating amino acids to the potent phytohormone, indole-3-acetic acid (IAA), this enzyme helps to reduce the level of free auxin available in cells. GH3.17 can use a wide variety of amino acids as substrates in vitro, but the exact reactions catalyzed by this enzyme in vivo remain unknown.
   enzyme: indole-3-acetyl-tyrosine synthetase [Arabidopsis thaliana], encoded by AT2G23170, AT4G37390; evidence: PMID 15659623. Note: By conjugating amino acids to the potent phytohormone, indole-3-acetic acid (IAA), this enzyme helps to reduce the level of free auxin available in cells. GH3.2 can use a wide variety of amino acids as substrates and it can also act on indole-3-butyric acid in vitro, but the exact reactions catalyzed by this enzyme in vivo remain unknown.
   enzyme: indole-3-acetyl-tyrosine synthetase [Arabidopsis thaliana], encoded by AT4G27260; evidence: PMID 15659623. Note: By conjugating amino acids to the potent phytohormone, indole-3-acetic acid (IAA), this enzyme helps to reduce the level of free auxin available in cells. GH3.5 can use a wide variety of amino acids as substrates and it can also act on indole-3-butyric acid in vitro, but the exact reactions catalyzed by this enzyme in vivo remain unknown.
   enzyme: indole-3-acetyl-tyrosine synthetase [Arabidopsis thaliana], encoded by AT5G54510; evidence: PMID 15659623. Note: By conjugating amino acids to the potent phytohormone, indole-3-acetic acid (IAA), this enzyme helps to reduce the level of free auxin available in cells. GH3.6 can use a wide variety of amino acids as substrates and it can also act on indole-3-butyric acid in vitro, but the exact reactions catalyzed by this enzyme in vivo remain unknown.
   enzyme: indole-3-acetyl-tyrosine synthetase [Arabidopsis thaliana], encoded by AT1G59500; evidence: PMID 15659623. Note: By conjugating amino acids to the potent phytohormone, indole-3-acetic acid (IAA), this enzyme helps to reduce the level of free auxin available in cells. GH3.4 can use a wide variety of amino acids as substrates and it can also act on indole-3-butyric acid in vitro, but the exact reactions catalyzed by this enzyme in vivo remain unknown.
- (indol-3-yl)acetate + L-isoleucine + ATP => H+ + (indol-3-yl)acetyl-L-isoleucine + AMP + pyrophosphate (EC 6.3; RXN-10430)
   enzyme: indole-3-acetyl-isoleucine synthetase [Arabidopsis thaliana], encoded by AT2G23170, AT4G37390; evidence: PMID 15659623. Note: By conjugating amino acids to the potent phytohormone, indole-3-acetic acid (IAA), this enzyme helps to reduce the level of free auxin available in cells. GH3.2 can use a wide variety of amino acids as substrates and it can also act on indole-3-butyric acid in vitro, but the exact reactions catalyzed by this enzyme in vivo remain unknown.
   enzyme: indole-3-acetyl-isoleucine synthetase [Arabidopsis thaliana], encoded by AT4G27260; evidence: PMID 15659623. Note: By conjugating amino acids to the potent phytohormone, indole-3-acetic acid (IAA), this enzyme helps to reduce the level of free auxin available in cells. GH3.5 can use a wide variety of amino acids as substrates and it can also act on indole-3-butyric acid in vitro, but the exact reactions catalyzed by this enzyme in vivo remain unknown.
   enzyme: indole-3-acetyl-isoleucine synthetase [Arabidopsis thaliana], encoded by AT5G54510; evidence: PMID 15659623. Note: By conjugating amino acids to the potent phytohormone, indole-3-acetic acid (IAA), this enzyme helps to reduce the level of free auxin available in cells. GH3.6 can use a wide variety of amino acids as substrates and it can also act on indole-3-butyric acid in vitro, but the exact reactions catalyzed by this enzyme in vivo remain unknown.
- (-)-jasmonate + L-isoleucine + ATP => H+ + (-)-jasmonoyl-L-isoleucine + AMP + pyrophosphate (EC 6.3; RXN-10435)
   enzyme: (-)-jasmonoyl-isoleucine synthetase [Arabidopsis thaliana], encoded by AT2G46370; evidence: PMID 12084835, 17637677, 15258265, 17291501, 19349968, 18247047. Note: JAR1 is a jasmonate:amino acid transferase that plays an important role in jasmonic acid metabolism and jasmonic acid signaling in Arabidopsis thaliana [PMID 15258265, 17291501, 18247047]. It is structurally related to the acyl adenylate-forming firefly luciferase superfamily of enzymes and it has adenylation activity in vitro. In vivo, JAR1 appears to be primarily involved in the production of a jasmonoyl-L-isoleucine (JA-Ile). This compound has been shown to be an active form of jasmonic acid that promotes the interaction between COI1 (an F-box) protein and the JAZ1 repressor protein in Arabidopsis thaliana. In this manner, JA-Ile is believed to help destabilize the JAZ1 repressor and thereby promote JA-responsive transcription. In vitro, JAR1 can catalyze the addition of many different amino acids to jasmonate [PMID 15258265, 17291501, 18247047]. A few of these JA-amino acid conjugates have been identified in Arabidopsis thaliana, including JA-Val, JA-Leu, JA-Phe, and JA-ACC, but their levels do not change in a jar1 mutant suggesting that other enzymes must catalyze the formation of these products in vivo. In vitro analyses of JAR1 show that its Km for isoleucine (0.03 mM), is more than 60-fold lower than its Km for leucine (1.93 mM), phenylalanine (1.84 mM), and valine (2.49 mM) and provide an explanation for the in vivo production of JA-Ile by this enzyme. In addition, although JAR1 can act on (+)-jasmonate and OPC-4 (3-oxo-2-(2Z-pentenyl)-cyclopentane-1-butyric acid) in vitro, it shows the highest rate of activity with (-)-jasmonate. 12-OH-jasmonyl-isoleucine, another JA conjugate identified in Arabidopsis thaliana, can also be formed in vitro by JAR1 but the physiological significance of this reaction is unknown. There is increasing evidence that different stereoisomers of JA-Ile have very different biological activities. For example, initial studies suggested that (-)-JA-Ile was a biologically active phytohormone [PMID 17291501]. However, later work shows that (+)-7-epi-jasmonoyl-L-isoleucine is the biologically active form of the compound. This compound exists at low levels in most commercial preparations of (-)-jasmonoyl-L-isoleucine and may explain the observed biologically activity originally associated with the (-)-JA-Ile stereoisomer. A pure preparation of (-)-JA-Ile does does not promote JAZ/COI1 binding in vitro. Interestingly, the biologically active form, (+)-7-epi-jasmonoyl-L-isoleucine, more closely resembles the potent bacterial phytotoxin coronatine than (-)-jasmonoyl-L-isoleucine does [PMID 19349968, 19377448]. More work will be needed to determine whether JAR1 acts on (+)-7-epi-jasmonate to generate (+)-7-epi-jasmonoyl-L-isoleucine or whether this arises from the spontaneous epimerization of (-)-jasmonoyl-L-isoleucine after it has been synthesized by JAR1. Several jar1 mutants have been identified and studied [PMID 12084835, 18247047, 15258265]. These mutants demonstrate that JAR1 activity is required for wounding responses, protection against ozone damage, resistance to fungi and pathogens, and other jasmonate-related responses (see references in ). Outside of the realm of jasmonate metabolism, JAR1 can also promote the formation of pA4 (adenosine tetraphosphate) from tripolyphosphate (triphosphate) and ATP in vitro. It therefore remains possible that JAR1 could affect the pools of uncommon nucleoside polyphosphates present in Arabidopsis plants, but, no in vivo confirmation of this activity has been reported to date.
   enzyme: amidohydrolase-ILL6 [Arabidopsis thaliana], encoded by AT1G44350; evidence: PMID 11923288, 24052260. Note: Arabidopsis thaliana contains seven genes encoding members of the IAA-amino acid hydrolase family (ILL1, ILL2, ILL3, ILL4, ILL5, ILL6, and ILR1). A few have been shown, genetically and/or biochemically, to be physiologically relevant to IAA conjugate hydrolysis. After a homologue of ILL4 from Nicotiana attenuata (named J1H) was shown to catalyze the hydrolysis of both indole-3-acetyl-L-alanine and (+)-7-epi-jasmonoyl-L-isoleucine, the activity of ILL4 and the related ILL6 against jasmonoyl-animo acid conjugates was tested. The gene was cloned (without its N-terminal signal peptide) with a His tag and expressed in Escherichia coli, and the recombinant protein was purified. As with the Nicotiana attenuata enzyme, ILL6 was shown to efficiently hydrolyze both indole-3-acetyl-L-alanine and (+)-7-epi-jasmonoyl-L-isoleucine (although less efficiently than ILL4). In addition, the enzyme was shown to hydrolyze the hydroxylated derivative, (+)-7-epi-12-hydroxyjasmonoyl-L-isoleucine, producing cis-tuberonic acid.
   enzyme: amidohydrolase-IAR3 [Arabidopsis thaliana], encoded by iar3 (AT1G51760); located in endoplasmic reticulum; evidence: PMID 10072397, 11923288. Note: A gene family of six members of IAA-amino acid hydrolase has been reported in Arabidopsis. Among them, three have been shown, genetically and/or biochemically, to be physiologically relevant to IAA conjugate hydrolysis. In-vitro assay of purified GST-fusion protein of IAR3 indicates it specifically hydrolyzes IAA-ala. The mutant plant has reduced sensitivity to IAA-ala treatment.
- N1-(5-phospho-β-D-ribosyl)glycinamide + formate + ATP => H+ + N2-formyl-N1-(5-phospho-β-D-ribosyl)glycinamide + ADP + phosphate (EC 6.3.1.21; GARTRANSFORMYL2-RXN)
   enzyme: phosphoribosylglycinamide formyltransferase [Arabidopsis thaliana], encoded by AT1G31220; evidence: PMID 7920700. Note: The cDNA encoding the glycinamide ribonucleotide transformylase (GAR transformylase) that catalyzes the conversion of phosphoribosyl glycineamide to phosphoribosyl N-formylglycineamide has been isolated from Arabidopsis thaliana. The molecular function of the enzyme was confirmed by recombinant expression in E. coli and functional complementation of a GAR transformylase mutant E. coli strain. The GAR transformylase has been confirmed to be N10-formyltetrahydrofolate-dependent, which appears to be the plant specific enzyme in contrast to the additional enzyme that can employ formate being found exclusively in bacteria.
- 4-hydroxybenzoate + L-glutamate + ATP => H+ + N-(4-hydroxybenzoyl)-L-glutamate + AMP + pyrophosphate (EC 6.3; RXN-10887)
   enzyme: N-(4-hydroxybenzoyl)-L-glutamate synthetase [Arabidopsis thaliana], encoded by GDG1 (AT5G13320); evidence: PMID 19189963, 16623903. Note: The PBS3/GH3.12 enzyme is a member of the acyl-adenylate/thioester-forming enzyme family, often referred to as the firefly luciferase family [PMID 12084835, 19189963]. More specifically, it belongs to a subfamily that catalyzes reactions without forming a thioester intermediate. This enzyme has been linked to salicyclic acid accumulation and plant defense responses on the basis of pbs3 mutant phenotypes [PMID 10224270, 17468220, 19189963]. Although PBS3 does not act on salicyclic acid (or other phytohormones tested), in vitro adenylation assays reveal that this enzyme can accept a large number of acyl substrates including benzoate, 4-amino-3-hydroxybenzoate, trans-cinnamate, and others (see for details). It shows a preference for compounds with an aromatic ring that have 4-(para-) substitutions. PBS3 can conjugate amino acids to several of these substrates in vitro with varying levels of specificity. 4-hydroxybenzoic acid (4-HBA) can be conjugated to a number of different amino acids, whereas 4-aminobenzoic acid (pABA) is only conjugated to glutamate. The in vivo substrate(s) for PBS3 remain to be determined, but 4HBA and pABA are the most likely candidates. 4HBA, normally produced at low levels by all plants, is related to a number of biochemical pathways and processes including ubiquinone biosynthesis, specialized metabolite biosynthesis, cell wall metabolism, and plant defense responses. Meanwhile, pABA-Glu, a predicted breakdown product of folate catabolism may also be involved in regulating plant defense by sequestering free pABA away from pathogens. The relationship between PBS3/GH3.12 and salicylate production and signaling in plants requires further investigation. However, salicylic acid appears to negatively regulate the activity of this enzyme, most likely as a competitive inhibitor. In an in vitro assay using pABA, the IC50 for salicylate (SA) is 15 μM.
- 4-aminobenzoate + L-glutamate + ATP => H+ + N-(4-aminobenzoyl)-L-glutamate + AMP + pyrophosphate (EC 6.3; RXN-10884)
   enzyme: N-(4-aminobenzoyl)-L-glutamate synthetase [Arabidopsis thaliana], encoded by GDG1 (AT5G13320); evidence: PMID 19189963, 16623903. Note: The PBS3/GH3.12 enzyme is a member of the acyl-adenylate/thioester-forming enzyme family, often referred to as the firefly luciferase family [PMID 12084835, 19189963]. More specifically, it belongs to a subfamily that catalyzes reactions without forming a thioester intermediate. This enzyme has been linked to salicyclic acid accumulation and plant defense responses on the basis of pbs3 mutant phenotypes [PMID 10224270, 17468220, 19189963]. Although PBS3 does not act on salicyclic acid (or other phytohormones tested), in vitro adenylation assays reveal that this enzyme can accept a large number of acyl substrates including benzoate, 4-amino-3-hydroxybenzoate, trans-cinnamate, and others (see for details). It shows a preference for compounds with an aromatic ring that have 4-(para-) substitutions. PBS3 can conjugate amino acids to several of these substrates in vitro with varying levels of specificity. 4-hydroxybenzoic acid (4-HBA) can be conjugated to a number of different amino acids, whereas 4-aminobenzoic acid (pABA) is only conjugated to glutamate. The in vivo substrate(s) for PBS3 remain to be determined, but 4HBA and pABA are the most likely candidates. 4HBA, normally produced at low levels by all plants, is related to a number of biochemical pathways and processes including ubiquinone biosynthesis, specialized metabolite biosynthesis, cell wall metabolism, and plant defense responses. Meanwhile, pABA-Glu, a predicted breakdown product of folate catabolism may also be involved in regulating plant defense by sequestering free pABA away from pathogens. The relationship between PBS3/GH3.12 and salicylate production and signaling in plants requires further investigation. However, salicylic acid appears to negatively regulate the activity of this enzyme, most likely as a competitive inhibitor. In an in vitro assay using pABA, the IC50 for salicylate (SA) is 15 μM.
- (indol-3-yl)acetate + L-methionine + ATP => H+ + (indol-3-yl)acetyl-L-methionine + AMP + pyrophosphate (EC 6.3; RXN-10431)
   enzyme: indole-3-acetyl-methionine synthetase [Arabidopsis thaliana], encoded by AT1G28130; evidence: PMID 15659623. Note: By conjugating amino acids to the potent phytohormone, indole-3-acetic acid (IAA), this enzyme helps to reduce the level of free auxin available in cells. GH3.17 can use a wide variety of amino acids as substrates in vitro, but the exact reactions catalyzed by this enzyme in vivo remain unknown.
   enzyme: indole-3-acetyl-methionine synthetase [Arabidopsis thaliana], encoded by AT2G23170, AT4G37390; evidence: PMID 15659623. Note: By conjugating amino acids to the potent phytohormone, indole-3-acetic acid (IAA), this enzyme helps to reduce the level of free auxin available in cells. GH3.2 can use a wide variety of amino acids as substrates and it can also act on indole-3-butyric acid in vitro, but the exact reactions catalyzed by this enzyme in vivo remain unknown.
   enzyme: indole-3-acetyl-methionine synthetase [Arabidopsis thaliana], encoded by AT4G27260; evidence: PMID 15659623. Note: By conjugating amino acids to the potent phytohormone, indole-3-acetic acid (IAA), this enzyme helps to reduce the level of free auxin available in cells. GH3.5 can use a wide variety of amino acids as substrates and it can also act on indole-3-butyric acid in vitro, but the exact reactions catalyzed by this enzyme in vivo remain unknown.
   enzyme: indole-3-acetyl-methionine synthetase [Arabidopsis thaliana], encoded by AT5G54510; evidence: PMID 15659623. Note: By conjugating amino acids to the potent phytohormone, indole-3-acetic acid (IAA), this enzyme helps to reduce the level of free auxin available in cells. GH3.6 can use a wide variety of amino acids as substrates and it can also act on indole-3-butyric acid in vitro, but the exact reactions catalyzed by this enzyme in vivo remain unknown.
   enzyme: indole-3-acetyl-methionine synthetase [Arabidopsis thaliana], encoded by AT1G59500; evidence: PMID 15659623. Note: By conjugating amino acids to the potent phytohormone, indole-3-acetic acid (IAA), this enzyme helps to reduce the level of free auxin available in cells. GH3.4 can use a wide variety of amino acids as substrates and it can also act on indole-3-butyric acid in vitro, but the exact reactions catalyzed by this enzyme in vivo remain unknown.
- benzoate + L-glutamate + ATP => H+ + N-benzoyl-L-glutamate + AMP + pyrophosphate (EC 6.3; RXN-10886)
   enzyme: N-benzoyl-L-glutamate synthetase [Arabidopsis thaliana], encoded by GDG1 (AT5G13320); evidence: PMID 19189963, 16623903. Note: The PBS3/GH3.12 enzyme is a member of the acyl-adenylate/thioester-forming enzyme family, often referred to as the firefly luciferase family [PMID 12084835, 19189963]. More specifically, it belongs to a subfamily that catalyzes reactions without forming a thioester intermediate. This enzyme has been linked to salicyclic acid accumulation and plant defense responses on the basis of pbs3 mutant phenotypes [PMID 10224270, 17468220, 19189963]. Although PBS3 does not act on salicyclic acid (or other phytohormones tested), in vitro adenylation assays reveal that this enzyme can accept a large number of acyl substrates including benzoate, 4-amino-3-hydroxybenzoate, trans-cinnamate, and others (see for details). It shows a preference for compounds with an aromatic ring that have 4-(para-) substitutions. PBS3 can conjugate amino acids to several of these substrates in vitro with varying levels of specificity. 4-hydroxybenzoic acid (4-HBA) can be conjugated to a number of different amino acids, whereas 4-aminobenzoic acid (pABA) is only conjugated to glutamate. The in vivo substrate(s) for PBS3 remain to be determined, but 4HBA and pABA are the most likely candidates. 4HBA, normally produced at low levels by all plants, is related to a number of biochemical pathways and processes including ubiquinone biosynthesis, specialized metabolite biosynthesis, cell wall metabolism, and plant defense responses. Meanwhile, pABA-Glu, a predicted breakdown product of folate catabolism may also be involved in regulating plant defense by sequestering free pABA away from pathogens. The relationship between PBS3/GH3.12 and salicylate production and signaling in plants requires further investigation. However, salicylic acid appears to negatively regulate the activity of this enzyme, most likely as a competitive inhibitor. In an in vitro assay using pABA, the IC50 for salicylate (SA) is 15 μM.
- (indol-3-yl)acetate + L-tryptophan + ATP => H+ + (indol-3-yl)acetyl-L-tryptophan + AMP + pyrophosphate (EC 6.3; RXN-10433)
   enzyme: indole-3-acetyl-tryptophan synthetase [Arabidopsis thaliana], encoded by AT1G28130; evidence: PMID 15659623. Note: By conjugating amino acids to the potent phytohormone, indole-3-acetic acid (IAA), this enzyme helps to reduce the level of free auxin available in cells. GH3.17 can use a wide variety of amino acids as substrates in vitro, but the exact reactions catalyzed by this enzyme in vivo remain unknown.
   enzyme: indole-3-acetyl-tryptophan synthetase [Arabidopsis thaliana], encoded by AT2G23170, AT4G37390; evidence: PMID 15659623. Note: By conjugating amino acids to the potent phytohormone, indole-3-acetic acid (IAA), this enzyme helps to reduce the level of free auxin available in cells. GH3.2 can use a wide variety of amino acids as substrates and it can also act on indole-3-butyric acid in vitro, but the exact reactions catalyzed by this enzyme in vivo remain unknown.
   enzyme: indole-3-acetyl-tryptophan synthetase [Arabidopsis thaliana], encoded by AT4G27260; evidence: PMID 15659623. Note: By conjugating amino acids to the potent phytohormone, indole-3-acetic acid (IAA), this enzyme helps to reduce the level of free auxin available in cells. GH3.5 can use a wide variety of amino acids as substrates and it can also act on indole-3-butyric acid in vitro, but the exact reactions catalyzed by this enzyme in vivo remain unknown.
   enzyme: indole-3-acetyl-tryptophan synthetase [Arabidopsis thaliana], encoded by AT5G54510; evidence: PMID 15659623. Note: By conjugating amino acids to the potent phytohormone, indole-3-acetic acid (IAA), this enzyme helps to reduce the level of free auxin available in cells. GH3.6 can use a wide variety of amino acids as substrates and it can also act on indole-3-butyric acid in vitro, but the exact reactions catalyzed by this enzyme in vivo remain unknown.
   enzyme: indole-3-acetyl-tryptophan synthetase [Arabidopsis thaliana], encoded by AT1G59500; evidence: PMID 15659623. Note: By conjugating amino acids to the potent phytohormone, indole-3-acetic acid (IAA), this enzyme helps to reduce the level of free auxin available in cells. GH3.4 can use a wide variety of amino acids as substrates and it can also act on indole-3-butyric acid in vitro, but the exact reactions catalyzed by this enzyme in vivo remain unknown.
- vanillate + L-glutamate + ATP => H+ + N-vanillate-L-glutamate + AMP + pyrophosphate (EC 6.3; RXN-10885)
   enzyme: N-vanillate-L-glutamate synthetase [Arabidopsis thaliana], encoded by GDG1 (AT5G13320); evidence: PMID 19189963, 16623903. Note: The PBS3/GH3.12 enzyme is a member of the acyl-adenylate/thioester-forming enzyme family, often referred to as the firefly luciferase family [PMID 12084835, 19189963]. More specifically, it belongs to a subfamily that catalyzes reactions without forming a thioester intermediate. This enzyme has been linked to salicyclic acid accumulation and plant defense responses on the basis of pbs3 mutant phenotypes [PMID 10224270, 17468220, 19189963]. Although PBS3 does not act on salicyclic acid (or other phytohormones tested), in vitro adenylation assays reveal that this enzyme can accept a large number of acyl substrates including benzoate, 4-amino-3-hydroxybenzoate, trans-cinnamate, and others (see for details). It shows a preference for compounds with an aromatic ring that have 4-(para-) substitutions. PBS3 can conjugate amino acids to several of these substrates in vitro with varying levels of specificity. 4-hydroxybenzoic acid (4-HBA) can be conjugated to a number of different amino acids, whereas 4-aminobenzoic acid (pABA) is only conjugated to glutamate. The in vivo substrate(s) for PBS3 remain to be determined, but 4HBA and pABA are the most likely candidates. 4HBA, normally produced at low levels by all plants, is related to a number of biochemical pathways and processes including ubiquinone biosynthesis, specialized metabolite biosynthesis, cell wall metabolism, and plant defense responses. Meanwhile, pABA-Glu, a predicted breakdown product of folate catabolism may also be involved in regulating plant defense by sequestering free pABA away from pathogens. The relationship between PBS3/GH3.12 and salicylate production and signaling in plants requires further investigation. However, salicylic acid appears to negatively regulate the activity of this enzyme, most likely as a competitive inhibitor. In an in vitro assay using pABA, the IC50 for salicylate (SA) is 15 μM.
